Metabolic and transport pathway for irinotecan (CPT-11)
Virtual Clinical Studies to Examine the Probability Distribution of the AUC at Target Tissues Using Physiologically-Based Pharmacokinetic Modeling: Application to Analyses of the Effect of Genetic Polymorphism of Enzymes and Transporters on Irinotecan Induced Side Effects. Kota Toshimoto, et al. Pharm Res. 2017;34(8):1584-1600. PMC5498655, F1

Possible Homo sapiens genes, matched automatically to the figure's text: APC, CES1, CES2, CYP3A4, CYP3A5, UGT1A1
